hydroquinone:oxygen oxidoreductase
KEGG reaction R02363

[Equation]
2 Hydroquinone + Oxygen <=> 2 p-Benzoquinone + 2 H2O

[Compounds]
H2O (C00001, H2O)
Oxygen (C00007, O2)
p-Benzoquinone (C00472, C6H4O2)
Hydroquinone (C00530, C6H6O2)

[Substrate-product pairs]
p-Benzoquinone / Hydroquinone (RC00150)

[Enzymes]
tyrosinase (EC 1.14.18.1)

[Orthologs]
tyrosinase (TYR, K00505): human TYR

[Comment]
Ref:1. Meth Enzymol 1987; 142: 165-169

[Cross-references]
RHEA: 55379
